Cytochrome c (gene CYCS, UniProt P62894, BMDBP01459)

Organism: Bos taurus
Type: enzyme
General function: Energy production and conversion
Specific function: Electron carrier protein. The oxidized form of the cytochrome c heme group can accept an electron from the heme group of the cytochrome c1 subunit of cytochrome reductase. Cytochrome c then transfers this electron to the cytochrome oxidase complex, the final protein carrier in the mitochondrial electron-transport chain.; FUNCTION: Plays a role in apoptosis. Suppression of the anti-apoptotic members or activation of the pro-apoptotic members of the Bcl-2 family leads to altered mitochondrial membrane permeability resulting in release of cytochrome c into the cytosol. Binding of cytochrome c to Apaf-1 triggers the activation of caspase-9, which then accelerates apoptosis by activating other caspases (By similarity).

Associated metabolites
Iron; Heme